C1y-C7x:*-*:C8y+O1a+O2x-C8y+O6a+O7x
KEGG reaction class RC03498 (atom-type changes at the reaction centre, the different atoms and the matched atoms)

[Substrate-product pairs]
- Narcotoline / Narcotoline hemiacetal

[Reactions]
- Narcotoline hemiacetal + NAD+ <=> Narcotoline + NADH + H+ (R11696)

[Pathways]
- Isoquinoline alkaloid biosynthesis (rn00950)
- Biosynthesis of secondary metabolites (rn01110)

[Orthologs]
- noscapine synthase [EC:1.1.1.415] (K22098)
